Organism: Escherichia coli K-12

Components:
gatB (PTS system galactitol-specific EIIB component, UniProt P37188)
gatA (PTS system galactitol-specific EIIA component, UniProt P69828)
gatC (PTS system galactitol-specific EIIC component, UniProt P69831)

Ligands: Galactitol (CHEBI:16813); D-glucitol (CHEBI:17924)
EC: 2.7.1.200
Rhea reactions: RHEA:49248
Evidence: biological system reconstruction evidence based on inference from background scientific knowledge used in manual assertion (ECO:0005547)
References: PMID 23985145, PMID 1100608, PMID 16339738

Complex: Galactitol-specific enzyme II complex
Complex Portal accession: CPX-5942
Also called: Galactitol permease complex; Galactitol PTS permease complex; PTS system galactitol-specific EII complex

Involved in the transport of galactitol and D-glucitol across the cell membrane as part of the phosphoenolpyruvate:sugar phosphotransferase system (PTS). A phosphoryl group is transferred from hpr (P0AA04) to gatA (IIA), from gatA to chbgatB (IIB) and finally from gatB onto the incoming sugar bound to membrane-embedded gatC (IIC).

Properties: The bacterial phosphoenolpyruvate:sugar phosphotransferase system (PTS) couples a phosphorylation cascade to active sugar translocation across the membrane. The first two steps of the PTS involve autophosphorylation of enzyme I (EI, P08839) by phosphoenolpyruvate and subsequent phosphoryl transfer to a histidine phosphocarrier protein (hpr). The phosphoryl group is transferred from HPr to a sugar-specific permease complex. The EII complexes usually consist of three proteins or protein domains, IIA, IIB and IIC, The IIA and IIB proteins are cytoplasmic phosphoryl carrier proteins or protein domains while the membrane-embedded IIC proteins/domains catalyze sugar phosphorylation concomitantly with sugar uptake into the cytoplasm.

Gene Ontology: transmembrane transporter complex (GO:1902495); phosphoenolpyruvate-dependent sugar phosphotransferase system (GO:0009401); galactitol transport (GO:0015796); protein-phosphocysteine-galactitol-phosphotransferase system transporter activity (GO:0090584)